UBXN11: pathway-derived functional interactions
Reactome functional interaction network. Organism: Homo sapiens.

- UBXN11 is functionally linked, without direction, to [same complex, shared input] RND1, RND2, RND3.